Unlocking the Untapped Potential of Endothelial Kinase and Phosphatase Involvement in Sepsis for Drug Treatment Design
Unlocking the Untapped Potential of Endothelial Kinase and Phosphatase Involvement in Sepsis for Drug Treatment Design. Matthijs Luxen, et al. Front Immunol. 2022;13:867625. PMC9136877, F6

VEGF/VEGFR2 pathway disrupts endothelial barrier function in sepsis. VEGFR2 is well-known for its role in angiogenesis, but it is also thought to play a key role in sepsis-induced endothelial barrier dysfunction. VEGF binds to VEGFR2, leading to activation of Src kinase. Src then binds to and activates FAK1, which induces activation of Ras/ERK/SK1 through both Src and FAK1. In addition, Src activates PI3K/AKT via Axl, and Rac1/PAK. PAK phosphorylates VE-cadherin, leading to its internalisation and subsequent disassembly of adherens junctions, which results in disrupted endothelial barrier function. This process is inhibited by VE-PTP, which closely associates with VE-cadherin, hereby preventing its phosphorylation. VE-PTP also dephosphorylates VEGFR2, a process that is promoted by the vicinity of Tie2. Tie2 activation induces activation of mDia, which sequesters Src and prevents its involvement in the VEGF/VEGFR2 pathway. AKT, protein kinase B; Angpt1, angiopoietin-1; Axl, Axl receptor tyrosine kinase; ERK, extracellular signal-regulated kinase; FAK1, focal adhesion kinase 1; mDia, mammalian Diaphanous-related formin Dia; PAK, p21-activated kinase; PI3K, phosphoinositide 3-kinase; Rac1, Ras-related C3 botulinum toxin substrate 1; Ras, Ras protein subfamily; SK1, sphingosine kinase 1; Src, Src protein tyrosine kinase; Tie2, tunica intima endothelial kinase 2; VEGF, vascular endothelial growth factor; VEGFR2, vascular endothelial growth factor receptor 2; VE-cadherin, vascular endothelial cadherin; VE-PTP, vascular endothelial protein tyrosine phosphatase.

Candidate Homo sapiens genes, from OCR of the figure and alias matching: CDH5, RAC1, AXL, SRC, ANGPT1
